Type: synthetic organic

Targets:
1. 5-HT3A [HTR3A] (antagonist; pKi 7.9; human; PMID 21919481)
2. nicotinic acetylcholine receptor α7 subunit [CHRNA7] (agonist, full agonist; pKi 8.5; human; PMID 21919481)

Ligand: AZD0328